SNX1-TFRC complex
Homo sapiens, CORUM

Only SNX1 and SNX1A coimmunoprecipitated with endogenous transferrin receptors. Association between endogenous transferrin receptors and SNX2, SNX3, or SNX4 were not detected. SNX1 = splice variant/isoform;

Functions: transferrin receptor activity; transferrin receptor binding
Cell line: human SNX expressed in COS7 cells
Purification: coimmunoprecipitation; western blot
Reference: PMID 9819414

Subunits (2):
- TFRC (transferrin receptor): Transferrin receptor protein 1
- SNX1 (sorting nexin 1): Sorting nexin-1
